# brachyurin
EC 3.4.21.32
Class: Hydrolases > Acting on peptide bonds (peptidases) > Serine endopeptidases
Also called: Uca pugilator collagenolytic proteinase; crab protease I; crab protease II

[Reaction]
  Hydrolysis of proteins, with broad specificity for peptide bonds. Native collagen is cleaved about 75% of the length of the molecule from the N-terminus. Low activity on small molecule substrates of both trypsin and chymotrypsin

[Comment]
  From hepatopancreas of the fiddler crab, Uca pugilator. In peptidase family S1 (trypsin family). Other serine endopeptidases that degrade collagen, but are not listed separately here, include a second endopeptidase from Uca pugilator [4], digestive enzymes from other decapod crustacea [5,6], and an enzyme from the fungus Entomophthora coronata [1].

[History]
  EC 3.4.21.32 created 1978

[References]
  Hurion N et al. Specificity of the collagenolytic enzyme from the fungus Entomophthora coronata: comparison with the bacterial collagenase from Achromobacter iophagus. Arch Biochem Biophys 192:438-45 (1979) PMID:219780
  Grant GA et al. Collagenolytic protease from fiddler crab (Uca pugilator). Methods Enzymol 80:722-734 (1981)
  Welgus HG et al. Substrate specificity of the collagenolytic serine protease from Uca pugilator: studies with collagenous substrates. Biochemistry 21:5183-9 (1982) PMID:6756469
  Welgus HG and Grant GA. Degradation of collagen substrates by a trypsin-like serine protease from the fiddler crab Uca pugilator. Biochemistry 22:2228-33 (1983) PMID:6305411
  Klimova OA et al. The isolation and properties of collagenolytic proteases from crab hepatopancreas. Biochem Biophys Res Commun 166:1411-20 (1990) PMID:2154979
  Lu PJ et al. The midgut trypsins of shrimp (Penaeus monodon). High efficiency toward native protein substrates including collagens. Biol Chem Hoppe Seyler 371:851-9 (1990) PMID:1963309
